Pathway figure: Experimental methods for validating CDCs using dot and bar stimuli
Paper: A cell model in the ventral visual pathway for the detection of circles of curvature constituting figures. Susumu Kawakami, et al. Heliyon. 2020 Nov;6(11):e05397. PMC7711303, F18

Caption: Experimental methods for validating CDCs using dot and bar stimuli. The disk labeled “eyeball” shows the equidistant projection of the eyeball surface ((C)), where O corresponds to the center of the visual field. (A) The cell response to the dot stimulus with a position (α,β) on the eyeball is recorded and then voted for the position (α,β) on the disk. Performing this voting by changing the (α,β) of this stimulus causes a ring-like pattern of cell responses, whose center and radius are (α0,β0) and r0, to occurs only for the cell CDC(α0,β0,r0). This pattern validates this recorded cell to be the cell CDC (α0,β0,r0). (B) A method for validating the network () that detects curvature circles is shown. This method is performed in two steps. In the first step, a bar with the orientation θ and position (α,β) is presented on the eyeball as a stimulus, and the cell response to it is recorded. Then, this bar is drawn on the disk, with its intensity equal to the cell response. Performing this drawing for all θ and (α,β) produces a ring-like envelope composed of the bars, only for the cell CDC (α0,β0,r0): the center and radius of this ring are (α0,β0) and r0, respectively. Thus, this ring validates this recorded cell to be the cell CDC(α0,β0,r0) that detects the circle corresponding to this ring. In the second step, this ring can be constructed by tracing back the network () from the cell CDC(α0,β0,r0) validated above, and thus confirming the coincidence between this constructed ring and the ring in (B) allows the execution of this network to be validated.
